Causal activity model. Organism: Homo sapiens.

Other statements:
- MAL (located in apical plasma membrane) [PMID 22895261]

Gene products: MAL

Model: VIP17/MAL expression modulates epithelial cyst formation and ciliogenesis - PMID:22895261 - KRC